# sulfite dehydrogenase (cytochrome) subunit A
KEGG ortholog K05301
Symbol: sorA
EC: 1.8.2.1

[Reactions catalysed]
- Sulfite + H2O + 2 Ferricytochrome c <=> Sulfate + 2 Ferrocytochrome c + 2 H+ (R00528)

[Pathways]
- Sulfur metabolism (map00920)
- Metabolic pathways (map01100)
- Microbial metabolism in diverse environments (map01120)

[Functional classification]
- Enzymes > 1. Oxidoreductases > 1.8  Acting on a sulfur group of donors > 1.8.2  With a cytochrome as acceptor > 1.8.2.1  sulfite dehydrogenase (cytochrome)

[Cross-references]
- COG: COG2041
- GO: 0050310

[References]
- Kappler U et al. Sulfite:Cytochrome c oxidoreductase from Thiobacillus novellus. Purification, characterization, and molecular biology of a heterodimeric member of the sulfite  oxidase family. J Biol Chem 275:13202-12 (2000) doi:10.1074/jbc.275.18.13202
